Curated chemical-gene interactions, Comparative Toxicogenomics Database
Organism: Mus musculus

The compound results in increased expression of:
- Nfe2l2, Nos3, Tfam (PMID 23886954)

The compound results in increased expression of protein:
- Ppargc1a, Sirt3 (PMID 23886954)

The compound binds to protein:
- Mrgprx2 (PMID 39285676)

The compound affects the expression of protein:
- Sod2 (PMID 23886954)

Interactions in context:
- 3-(2-ethylphenoxy)-1-(1,2,3,4-tetrahydronaphth-1-ylamino)-2-propanol oxalate inhibits the reaction [the compound results in increased expression of PPARGC1A protein] (PMID 23886954)
- 3-(2-ethylphenoxy)-1-(1,2,3,4-tetrahydronaphth-1-ylamino)-2-propanol oxalate inhibits the reaction [the compound results in increased expression of SIRT3 protein] (PMID 23886954)
- 3-(2-ethylphenoxy)-1-(1,2,3,4-tetrahydronaphth-1-ylamino)-2-propanol oxalate inhibits the reaction [the compound affects the expression of SOD2 protein] (PMID 23886954)

Effects on cell and tissue processes:
- the compound results in increased DNA replication, in 3T3-L1 Cells (PMID 23886954)
- 1H-(1,2,4)oxadiazolo(4,3-a)quinoxalin-1-one inhibits the reaction [the compound results in increased mitochondrion organization], in 3T3-L1 Cells (PMID 23886954)
- the compound results in increased mitochondrion organization, in 3T3-L1 Cells (PMID 23886954)

Compound: Nebivolol (MeSH D000068577)
